Left side:
- (2S)-pristanoyl-CoA [(2S)-pristanoyl-CoA(4−)]: CHEBI:77099; formula C40H68N7O17P3S, charge -4; SMILES CC(C)CCCC(C)CCCC(C)CCC[C@H](C)C(=O)SCCNC(=O)CCNC(=O)[C@H](O)C(C)(C)COP(=O)([O-])OP(=O)([O-])OC[C@H]1O[C@@H](n2cnc3c(N)ncnc32)[C@H](O)[C@@H]1OP(=O)([O-])[O-]
- O2 [dioxygen]: CHEBI:15379; formula O2, charge 0; SMILES O=O
Right side:
- (2E)-pristenoyl-CoA [(E)-2,3-didehydropristanoyl-CoA(4−)]: CHEBI:77293; formula C40H66N7O17P3S, charge -4; SMILES C/C(=C\CCC(C)CCCC(C)CCCC(C)C)C(=O)SCCNC(=O)CCNC(=O)[C@H](O)C(C)(C)COP(=O)([O-])OP(=O)([O-])OC[C@H]1O[C@@H](n2cnc3c(N)ncnc32)[C@H](O)[C@@H]1OP(=O)([O-])[O-]
- H2O2 [hydrogen peroxide]: CHEBI:16240; formula H2O2, charge 0; SMILES OO
Reaction SMILES (left to right): CC(C)CCCC(C)CCCC(C)CCC[C@H](C)C(=O)SCCNC(=O)CCNC(=O)[C@H](O)C(C)(C)COP(=O)([O-])OP(=O)([O-])OC[C@H]1O[C@@H](N2C=NC3=C2N=CN=C3N)[C@H](O)[C@@H]1OP(=O)([O-])[O-].O=O>>C/C(=C\CCC(C)CCCC(C)CCCC(C)C)C(=O)SCCNC(=O)CCNC(=O)[C@H](O)C(C)(C)COP(=O)([O-])OP(=O)([O-])OC[C@H]1O[C@@H](N2C=NC3=C2N=CN=C3N)[C@H](O)[C@@H]1OP(=O)([O-])[O-].[H]OO[H]
Status: approved, chemically balanced.

Enzymes curated in Swiss-Prot (8 proteins, 5 organisms):
- Homo sapiens (Human): ACOX3, Peroxisomal acyl-coenzyme A oxidase 3 (O15254; physiological direction left-to-right; experimental; PMID:29287774); ACOX2, Peroxisomal acyl-coenzyme A oxidase 2 (Q99424; physiological direction left-to-right; experimental; PMID:29287774)
- Mus musculus (Mouse): Acox3, Peroxisomal acyl-coenzyme A oxidase 3 (Q9EPL9; physiological direction left-to-right; by similarity); Acox2, Peroxisomal acyl-coenzyme A oxidase 2 (Q9QXD1; physiological direction left-to-right; by similarity)
- Oryctolagus cuniculus (Rabbit): ACOX2, Peroxisomal acyl-coenzyme A oxidase 2 (O02767; physiological direction left-to-right; by similarity)
- Pongo abelii (Sumatran orangutan) (Pongo pygmaeus abelii): ACOX3, Peroxisomal acyl-coenzyme A oxidase 3 (Q5RAU0; physiological direction left-to-right; by similarity)
- Rattus norvegicus (Rat): Acox2, Peroxisomal acyl-coenzyme A oxidase 2 (P97562; physiological direction left-to-right; curator inference; PMID:1400324); Acox3, Peroxisomal acyl-coenzyme A oxidase 3 (Q63448; physiological direction left-to-right; curator inference; PMID:1400324)

Literature: PMID:8654595, PMID:11060344

These participants make up RHEA:40459: (2S)-pristanoyl-CoA + O2 = (2E)-pristenoyl-CoA + H2O2
Gene Ontology function: GO:0016402 pristanoyl-CoA oxidase activity
Cross-references: Reactome R-HSA-389889.4; Reactome R-HSA-389891.3
Specific form of: a 2,3-saturated acyl-CoA + O2 = a (2E)-enoyl-CoA + H2O2 (RHEA:38959)
